Farnesyl diphosphate biosynthesis in Eremothecium gossypii (strain ATCC 10895 / CBS 109.51 / FGSC 9923 / NRRL Y-1056) (Yeast) (Ashbya gossypii)

Class: Isoprenoid biosynthesis

Sub-pathway: farnesyl diphosphate from geranyl diphosphate and isopentenyl diphosphate
Step 1 of 1: Geranylgeranyl pyrophosphate synthase, gene BTS1 (AEL238C), UniProt Q758K0, EC 2.5.1.-, 2.5.1.1, 2.5.1.29, 2.5.1.10
  isopentenyl diphosphate + dimethylallyl diphosphate = (2E)-geranyl diphosphate + diphosphate [RHEA:22408]
  isopentenyl diphosphate + (2E)-geranyl diphosphate = (2E,6E)-farnesyl diphosphate + diphosphate [RHEA:19361]
  isopentenyl diphosphate + (2E,6E)-farnesyl diphosphate = (2E,6E,10E)-geranylgeranyl diphosphate + diphosphate [RHEA:17653]
  Cofactors: Mg(2+)
  Location: Cytoplasm
